Pathway figure: Regulatory mechanisms of EMT progression associated with ncRNA in RCC
Paper: Non-coding RNAs in epithelial-mesenchymal transition of renal cell carcinoma (Review). Ziqiao Liu, et al. Mol Med Rep. 2026 Jan;33(1). PMC12676525, F1
Automatic matches of the figure's words to Homo sapiens gene names (unchecked): VEGFC, OTUD6B-AS1, MMP14, CDH1, CDH2, HOTAIR, PTEN, TIMP3, SRC, CTNNB1, ZEB2, ZEB1, VIM, MMP9, CDK6, ALPK2, HMMR, NEDD9, TRPM3, HMGA1, GNA13, LHPP, FBXW7, CRNDE, MIR557, MIR588

Caption: Regulatory mechanisms of EMT progression associated with ncRNA in RCC. A complex regulatory network of ncRNAs modulates EMT in cancer cells through selective activation or inhibition of key signaling pathway components. →, promotion; ⊥, inhibition; EMT, epithelial-mesenchymal transition; ncRNA, non-coding RNA; RCC, renal cell carcinoma; miRNA, microRNA; circRNA, circular RNA; HOTAIR, HOX transcript antisense intergenic RNA; NEAT1, nuclear enriched abundant transcript 1; SNHG, small nuclear RNA host gene; CDKN2B-AS1, CDK inhibitor 2B-antisense RNA 1; OTUD6B, ovarian tumor domain deubiquitinase 6B
